A biochemical reaction

## Equation
Propane-1,2-diol + NADP+ <=> Lactaldehyde + NADPH + H+

## Compounds
NADPH (C00005, C21H30N7O17P3)
NADP+ (C00006, C21H29N7O17P3)
H+ (C00080, H)
Propane-1,2-diol (C00583, C3H8O2)
Lactaldehyde (C05999, C3H6O2)

## Substrate-product pairs
NADPH / NADP+ (RC00001)
Propane-1,2-diol / Lactaldehyde (RC00099)

The reaction described above: propane-1,2-diol:NADP+ 1-oxidoreductase
KEGG reaction R02577

## Enzymes
aldose reductase (EC 1.1.1.21)

## Orthologs
aldehyde reductase (AKR1B, K00011): human AKR1B1, AKR1B15, AKR1B10
